Pathway figure: YKL-40 induces angiogenic signaling in endothelial cells
Paper: YKL-40 acts as an angiogenic factor to promote tumor angiogenesis. Rong Shao. Front Physiol. 2013;4:122. PMC3664773, F2
Automatic matches of the figure's words to Homo sapiens gene names (unchecked): PIK3CB, PIK3CD, AKT1, AKT3, PIK3R6, CHI3L1, PIK3CA, PIK3R5, KDR, PIK3R3, PIK3CG, PIK3R4, MAPK1, AKT2, MAPK3, BHLHE22

Caption: YKL-40 induces angiogenic signaling in endothelial cells. YKL-40 induces the coordination of syndecan-1 (S1) and integrin αvβ3 through binding heparan sulfate chains (HS) of S1 on cell surface. The intracellular signaling pathway includes pFAK861 and downstream MAP kinase Erk 1 and 2, leading to angiogenic responses and angiogenic gene expression as well (e.g., Flk-1). Flk-1 up-regulation in turns activates the signal transduction cascade, constituting a positive feedback loop to enhance angiogenic responses. Elevated Flk-1 may also sensitize angiogenic responses to VEGF. An additional PI3K-AKT pathway participating in YKL-40-induced angiogenesis in endothelial cells warrants further investigation.
